Relations of Homo sapiens CRLS1 in Recon X, through Pathway Commons
Pathway Commons derived these pairs by rule from the database's reactions. Any PMIDs belong to those reactions, and may not test the pair.

CRLS1 catalyses a step that follows the step catalysed by CDIPT [PMID 2425833, 10799718]; CDS1 [PMID 9115637, 10799718, 16457353].
CRLS1 catalyses a step that precedes the step catalysed by AK5 [PMID 10215863, 10799718]; CDIPT [PMID 2425833, 10799718]; CMPK1 [PMID 10462544, 10799718, 11912132, 16457353]; HMGCR [PMID 9923963, 10799718, 11306702]; NT5C3A [PMID 10799718, 11795870]; SLC35A1 [PMID 9010752, 9644260, 10799718, 12759756].
CRLS1 controls consumption of CDP-diacylglycerol(2-) [PMID 10799718, 16547353, 16678169]; phosphatidylglycerol(1-) [PMID 10799718].
CRLS1 controls production of cardiolipin [PMID 10799718, 16547353, 16678169]; cytidine 5'-monophosphate(2-) [PMID 10799718, 16457353, 16547353, 16678169].